Seed development (part 3 of 3)
Organism: Arabidopsis thaliana. WikiPathways WP2279.
Classified as: regulatory pathway; signaling pathway; obsolete plant cell

- SUT4: Projected from TAIR, homologous to LOC_Os12g44380 (SUT2).
- CYCB1;2 (CYC1BAT): Projected from TAIR, homologous to LOC_Os01g59120 (CycB1;1).
- CYCB1;2 (CYC1BAT): Seed Shattering
- AT2G35840: Projected from TAIR, homologous to LOC_Os01g27880 (SPP1).
- AT2G35840: sucrose-phosphatase 1
- AT4G24060: Projected from TAIR, homologous to LOC_Os04g47990 (S-REP ).
- UNE10: Projected from TAIR, homologous to LOC_Os10g40740 (bhlh113).
- UNE10: basic/helix-loop-helix 113
- APL1: ADP-glucose Pyrophosphorylase large subunit 1
- CTR1-like: Multitransmembrane protein
- RUBQ1: Also called Polyubiquitin 6 Also given LOC_Os05g42424 which is not complete
- ALDH11A3: Projected from TAIR, homologous to LOC_Os08g34210 (NADPH G-3-P dh).
- AT1G27461: Projected from TAIR, homologous to LOC_Os07g39700 (Sdr4).
- AT1G76660: Projected from TAIR, homologous to LOC_Os01g01390 (Ring Finger).
- SS2: Projected from TAIR, homologous to LOC_Os10g30156 (SSIIc).
- SS2: Also called ALK
- AT2G42130: Projected from TAIR, homologous to LOC_Os04g57020 (LOC_Os04g57020).
- PSBO2: Projected from TAIR, homologous to LOC_Os01g31690 (PSII-OEP33).
- PSBO2: No symbol in gramene so OEP33 was assigned. 33kDa oxygen evolving protein of photosystem II
- LOC_Os04g53350: Cooper 31122 ID
- RAG-1: RISBZ1 + RPBF activated the RAG-1 promoter greater than RPBF alone, though RISBZ1 did not independently affect promoter activity
- CR4: Projected from TAIR, homologous to LOC_Os03g43670 (CR4).
- CR4: homology with Crinkly4
- SSA1: 26 kDa alpha globulin
- APG2: Projected from TAIR, homologous to LOC_Os01g31680 (TATC).
- DPE1: Projected from TAIR, homologous to LOC_Os07g43390 (DPE1).
Literature for components:
- AT4G19720: PMID 19429605
- AT4G19750: PMID 19429605
- CYP76C6: PMID 19429605
- AT2G14710: PMID 19429605
- ATNAS2: PMID 17559517
- AT3G49190: PMID 12684538
- AT4G19760: PMID 19429605
- CYP76C4: PMID 19429605
- CYP76C1: PMID 19429605
- AT3G16580: PMID 19429605
- NAS1: PMID 17559517
- RACK1C_AT: PMID 16152656, 18723578
- AT1G03670: PMID 19429605
- AtHsp90.4 (Hsp81.4): PMID 18723578, 18156216
- AT4G19800: PMID 19429605
- AT3G49210: PMID 12684538
- BHLH038 (bHLH38): PMID 17559517, 19737364, 18308732
- CYCB1;5: PMID 19921249
- PGL34: PMID 8940135, 9596641
- AT4G03460: PMID 19429605
- TEM1: PMID 12684538
- CSN5B: PMID 18755073
- MYB65: PMID 16623886, 15047897
- ATHB12 (HB-12): PMID 12684538
- AT2G18110: PMID 12684538
- ARD1: PMID 17339651, 19429605
- AT1G48860: PMID 12684538
- AT5G48250 (BBX8): PMID 12684538
- ATIREG1: PMID 19429605
- HSP81-3: PMID 18723578, 18156216
- NAC053: PMID 12684538
- AT3G49200: PMID 12684538
- DAD2: PMID 12684538
- AtcwINV4: PMID 18713381, 15759120
- SUS1: PMID 17384160
- AtcwINV4: PMID 19506305, 18820698, 20416079, 18713381, 15759120
- CML23: PMID 12684538
- AT1G09640: PMID 12684538
- AT3G54030 (BSK6): PMID 12684538
- CRU2: PMID 16798940, 19473328, 20889913
- AT1G62660: PMID 17384160
- CRU2: PMID 19473328
- CRU2: PMID 20889913, 16798940, 19473328, 12684538
- APUM11: PMID 19429605
- EIL1: PMID 16786297
- UGT74F1 (UGT74F2): PMID 19429605
- AGL14: PMID 12684538
- MPK2: PMID 12684538
- AT1G21440: PMID 20889913
- CYP76C3: PMID 19429605
- AT1G63170: PMID 12684538
- PGL34: PMID 12684538
- bZIP16: PMID 8940135, 9596641
- AT4G19820: PMID 19429605
- PAKRP1: PMID 12684538
- AT1G48630 (RACK1B_AT): PMID 16152656, 18723578
- CKX2: PMID 15976269, 19015668
- CRU2: PMID 20889913, 16798940, 12684538, 19473328
- ADL6: PMID 12684538
- ATAPRL6: PMID 12684538
- ARD1: PMID 17559517
- AT5G47480: PMID 12684538
- NAS4: PMID 17559517
- CYCB1;3: PMID 19921249
- AT3G55060: PMID 12684538
- CRU2: PMID 12684538, 20889913
- AT2G30460: PMID 17384160
- AT3G06620: PMID 12684538
- UBC1: PMID 12684538, 14733924
- AT4G32000: PMID 12684538
- PCNA1: PMID 12684538, 15806324, 12783325
- AT4G10390: PMID 12684538
- SEN2: PMID 19429605
- ASP1 (AGD7): PMID 12684538
- BZO2H1: PMID 12684538
- PP2A-2: PMID 12684538
- AT2G24420: PMID 12684538
- WRKY17: PMID 16623886
- ATSPP1: PMID 17384160
- AT3G02930: PMID 12684538
- AtcwINV4: PMID 20416079, 18713381, 15759120
- ORA59: PMID 19737364
- GSR2: PMID 12684538
- BHLH100: PMID 17559517, 19737364, 18308732
- ROC1: PMID 12684538
- AT4G24590: PMID 12684538
- AT5G61550: PMID 12684538
- ATKDSA2: PMID 12684538
- SGT1A: PMID 18723578, 18257679, 18826428, 18156216, 14733924, 12684538
- AHA1: PMID 12684538
- AT3G55940: PMID 16152656
- ATMYC-2 (EGL3): PMID 16896230
- FBA1: PMID 12684538
- C AL (CAL): PMID 12684538
- PSBO1: PMID 12684538
- AT3G61700: PMID 12684538
- CAL: PMID 12684538
- PRB1: PMID 12684538
- AT4G22240: PMID 12684538
- AT1G32430: PMID 19429605
- PP2A-3: PMID 12684538
- BZO2H1: PMID 16798940, 19473328
- CYCD4;2: PMID 19933315
- ADK1: PMID 12684538
- XDH2: PMID 12684538
- ATHB7 (HB-7): PMID 12684538
- CF1 (DL3): PMID 12684538
- ILR1: PMID 18308732
- HSP40: PMID 12684538, 15806324
- bHLH60: PMID 12684538
- AGL8: PMID 12684538
- PPDK: PMID 19473328
- AtkdsA1: PMID 12684538
- PAP85: PMID 12684538, 16152656, 20889913
- BTB/POZ: PMID 19429605
- OCP3: PMID 12684538
- NB-ARC domain protein: PMID 19429605
- ZF-like: PMID 12684538
- AT4G19200: PMID 12684538
- EXPB4: PMID 20889913
- BMY3: PMID 19321714
- AT1G56700: PMID 12684538
- SPS1F: PMID 17384160
- IAA31: PMID 19266169
- AT2G21130: PMID 12684538
- BMY7 (BAM1): PMID 17384160, 19321714
- AT5G50100: PMID 12684538
- ASKTHETA (SK32): PMID 12684538
- AT2G47060 (PTI1-4): PMID 12684538
- PMI1: PMID 12684538
- PCNA2: PMID 12684538, 15806324, 12783325
- GDSL-like Lipase: PMID 19429605
- PP2A-1: PMID 12684538
- SEN1: PMID 19429605
- SSIV (SS4): PMID 19593540, 15232694
- UGT74F1: PMID 19429605
- WRKY11: PMID 16623886
- AT5G35460: PMID 20713616
- UBC2: PMID 12684538, 14733924
- AT5G02230: PMID 12684538
- AT5G16730: PMID 12684538
- SAM cmtr: PMID 19429605
- Kinesin: PMID 19429605
- SS3: PMID 19593540, 15232694
- AT1G30230 (eEF-1Bb1): PMID 12684538
- PKT3: PMID 12684538
- AT1G47390: PMID 19429605
- bZIP68: PMID 8940135, 9596641
- eIFiso4G1: PMID 12684538
- Fructose-6-phosphate 1-phosphotransferase: PMID 12684538
- CRU1 (CRA1): PMID 16798940, 19473328, 20889913
- TEM2 (RAV2): PMID 12684538
- AT2G46140: PMID 20889913
- GABA permease: PMID 19429605
- OsIAA13: PMID 12684538
- AT5G44080: PMID 12684538
- MPK1: PMID 12684538
- AT2G05830: PMID 17559517
- ATERF4: PMID 16436304, 19429605
- SNAC1: PMID 20632034
- IDS1/ MT4A: PMID 18308732
- GBSSII: PMID 15232694, 19593540
- AT4G25160: PMID 12684538
- AT3G17850: PMID 12684538
- AT2G28440: PMID 12684538
- AT1G56560 (A/N-InvA): PMID 17384160
- GLT1: PMID 19429605
- AT2G45300: PMID 12684538
- APL4/ AGPL4: PMID 17406793, 19593540
- CYCD4;1: PMID 19933315
- ATAMY1: PMID 17384160
- AT5G59010 (BSK5): PMID 12684538
- SPS-Zm: PMID 17384160
- AT5G47490: PMID 12684538
- Disease resistance-like: PMID 12684538
- AT4G31340: PMID 12684538
- KAB1: PMID 20889913
- GPA1 (GP ALPHA 1): PMID 16152656
- AT1G22410: PMID 20889913
- AT5G36160: PMID 17559517
- NAC5: PMID 20632034
- SS3: PMID 19593540, 17297616, 15232694, 17579813
- AMY3: PMID 17384160
- NAC2 (NAC078): PMID 12684538
- AT1G60900: PMID 12684538
- SPS-So: PMID 17384160
- PR1: PMID 12684538
- ATMTAN2 (AT4G34840): PMID 17559517
- RPS20: PMID 12684538
- AT3G44620: PMID 12684538
- AT1G33260: PMID 12684538
- ZOS1-15: PMID 20460361
- SEP3: PMID 12684538, 17640358
- ATARD2: PMID 17559517
- MYB33: PMID 16623886, 15047897
- ALDH7B4: PMID 19052152
- DOF ZF: PMID 12684538
- WRKY40: PMID 16623886, 15047897
- CIB22: PMID 20889913
- PP2A-B: PMID 12684538
- GF14A: PMID 12684538, 9596641
- PROLM26: PMID 12684538
- MT2b: PMID 15220467
- IAA1: PMID 19490115, 19266169
- LOC_Os01g14110: PMID 20889913
- TAP46: PMID 12684538
- Pit: PMID 20478538
- AAP6: PMID 12684538
- SSII-3: PMID 19593540, 15232694, 17579813, 20829346
- SUS6: PMID 17384160
- NAC 10: PMID 20335401
- AT5G59210: PMID 12684538
- Sub9: PMID 19429605
- AT3G60320: PMID 12684538
- CACTA, En/Spm: PMID 18308732
- CDKA-2: PMID 19933315
- PHT4;3: PMID 12684538
- Oryzain alpha Protease: PMID 12684538
- msrB-1: PMID 12684538
- AT5G59750 (RIBA3): PMID 12684538
- UCH3: PMID 12684538
- LOC_Os01g62740: PMID 19429605
- ERF15: PMID 19737364
- SUVR4: PMID 19429605
- HCF173: PMID 12684538
- SPK: PMID 10417713, 15356337, 11910009
- AG: PMID 12684538
- USP1: PMID 12684538
- LOC_Os03g56940: PMID 12684538
- AT1G06890: PMID 17384160
- ATBT1 (SHS1): PMID 17384160
- SPS-Hv: PMID 17384160
- AT3G29010: PMID 17376611
- NAS2: PMID 17559517
- AT1G78420: PMID 15976269, 19015668
- GDSL-like Lipase: PMID 12684538
- ARF1: PMID 19490115, 19266169
- AT1G20810: PMID 17384160
- DEP: PMID 17559517
- flavanone 3-hydroxylase: PMID 19429605
- BBTI4: PMID 20889913
- HMG1: PMID 12684538
- PPROL 14 E: PMID 16798940, 19473328
- CWINV2: PMID 20416079, 18713381, 15759120
- AGD6: PMID 12684538
- AGL6: PMID 12684538
- CRU1 (CRA1): PMID 12684538, 20889913
- SUS3: PMID 17384160
- GRF7: PMID 12684538
- CDKA1 (CDC2): PMID 19933315
- anac103: PMID 17559517, 19737364, 18308732
- SUS4: PMID 17384160
- AT2G46420: PMID 12684538
- prx61: PMID 18308732
- MADS 13: PMID 12684538
- SWEET3: PMID 19429605
- EMB2729: PMID 20305271, 19593540
- sks17: PMID 12684538
- VIP1-like: PMID 12684538
- AREB3: PMID 12684538
- PPDK: PMID 17384160
- ATPU1 (LDA): PMID 15232694, 16275672, 20713616, 12684538
- COL9: PMID 12684538
- CWINV2: PMID 18713381, 15759120
- TUBB3: PMID 20889913
- EFE: PMID 16786297, 10805599
- AT3G12630 (SAP5): PMID 12684538
- SVP: PMID 12684538
- KRP3: PMID 19933315
- DMAS1: PMID 17559517
- CIN5: PMID 15759120
- LOC_Os03g07360: PMID 12684538
- RIC1: PMID 12684538
- RBCL: PMID 12684538
- CWINV2: PMID 19506305, 18820698, 20416079, 18713381, 15759120
- AT5G52580: PMID 19473328
- GL3: PMID 16896230
- AtHsp90.2 (HSP81-2): PMID 18723578, 18156216
- GF14F: PMID 12684538
- PSB29: PMID 12684538
- ADK2: PMID 12684538
- ALDH10A8: PMID 15891897, 18599581, 18840300
- GPT2: PMID 17384160
- BEI: PMID 19593540, 20305271
- ING1: PMID 12684538
- AT1G04770: PMID 12684538
- AT1G57720: PMID 12684538
- LOC_Os08g04580: PMID 19429605
- CDF2: PMID 12684538
- CRL1: PMID 19266169
- VIP1: PMID 12684538
- CKX4: PMID 15976269, 19015668
- EIN3: PMID 16786297
- PHD Zn-finger: PMID 19429605
- AHOX: PMID 12684538
- SMT1: PMID 12684538
- SBE2.2: PMID 19593540, 17579813, 20305271, 20713616
- MTACP1 (MTACP-1): PMID 12684538
- FIB: PMID 12684538
- AT4G33150: PMID 21037241
- anac075: PMID 12684538
- ATVDAC2: PMID 12684538
- LTPL109: PMID 19429605
- NAS3: PMID 17559517
- scpl40: PMID 12684538
- BT3: PMID 12684538
- AT1G14710: PMID 12684538
- YSL2: PMID 18308732
- RALF24: PMID 18308732
- DUF584: PMID 19429605
- LEC2: PMID 17559517, 19737364, 18308732
- AtPHR1: PMID 12684538
- AT1G80570: PMID 19429605
- CYP450: PMID 19429605
- Integrase: PMID 19429605
- MADS 1: PMID 12684538
- AT5G53050: PMID 19429605
- PAKRP1L (KINESIN-12B): PMID 12684538
- WRKY 55: PMID 19266169
- BMY1 (BAM5): PMID 19321714
- CYCA1;1: PMID 10987556, 19933315
- Retrotransposon: PMID 19429605
- AT1G22040: PMID 12684538
- AGL19: PMID 12684538
- HSP70: PMID 12684538, 18723578, 18156216
- PP2A-4: PMID 12684538
- SUT3: PMID 17384160
- SSIV (SS4): PMID 19593540, 15232694, 17579813
- CYP716A1: PMID 19429605
- AT5G25940: PMID 19682292
- DPE2: PMID 16275672
- AT1G63220: PMID 12684538
- ATARD2: PMID 17339651, 19429605
- AtAGAL2: PMID 12684538
- EDM1 (SGT1B): PMID 18723578, 18257679, 18826428, 18156216, 14733924, 12684538
- AT2G35900: PMID 12684538
- AT4G19810 (ChiC): PMID 19429605
- ABI3: PMID 12684538, 9596641, 18315698
- AT3G20800: PMID 20889913
- IAA9: PMID 19266169
- DET3: PMID 12684538
- GPT2-3: PMID 17384160
- OsPRP1: PMID 12684538
- Amy2A: PMID 16623886, 15047897
- ATAF1: PMID 20632034, 17587305
- BT1-2: PMID 17384160
- PMA2 (HA2): PMID 12684538
- BHLH039 (bHLH39): PMID 17559517, 19737364, 18308732
- AT4G32600: PMID 12684538
- AT2G35840: PMID 17384160
- SEP3: PMID 12684538
- Ubi: PMID 18308732
- C3H1: PMID 12684538
- APL2: PMID 19593540, 17406793, 17579813, 20829346, 19473328
- AT1G74240: PMID 12684538
- AT5G42740: PMID 17384160
- MADS 22: PMID 12684538
- CRU1 (CRA1): PMID 19473328
- ISA1: PMID 19593540, 20829346, 16953433
- E3-Ubi Ligase: PMID 12684538
- DUF151: PMID 19429605
- PHS2: PMID 15232694, 19593540
- AT1G12760: PMID 12684538
- ADG1: PMID 19593540, 17406793, 17579813, 20829346, 19473328
- ATBETAFRUCT4: PMID 17384160
- CIN4: PMID 15759120
- RB: PMID 16896230
- NAC4: PMID 19737364
- AP1: PMID 12684538
- ISA3: PMID 19593540, 20713616, 16953433
- AT1G70820: PMID 19429605
- CIN7: PMID 15759120, 17384160
- ATDAD1: PMID 12684538
- double-stranded beta-helix domain: PMID 19429605
- AP3: PMID 12684538
- Bam 3: PMID 19321714
- AT1G77670: PMID 17559517
- UGP (UGP1): PMID 17384160
- RPBF: PMID 16798940, 19473328
- SAL1: PMID 19473328
- AT1G11900: PMID 12684538
- TyrK: PMID 19429605
- NFXL1: PMID 12684538
- AT1G12840 (AT1G60070): PMID 12684538
- APS1: PMID 17406793, 17579813, 19593540
- GRF7: PMID 12684538, 9596641
- RACK1A (ATARCA): PMID 16152656, 18723578
- APT1: PMID 17559517
- BMY8 (CT-BMY): PMID 19321714
- WCRKC1: PMID 19429605
- AT3G29320 (PHS1): PMID 16275672, 20713616
- AT2G36950: PMID 12684538
- ADG2 (APL1): PMID 17406793, 19593540
- PSBC: PMID 12684538
- b-1,3-Glucanase: PMID 20889913
- ICL: PMID 19429605
- AGL44: PMID 12684538
- NFU4: PMID 12684538
- ENODL9: PMID 20632034
- Oryzain gamma Protease: PMID 12684538
- BZO2H4 (BZIP25): PMID 16798940, 19473328
- UBP23: PMID 12684538
- SUT2: PMID 17384160
- Flavin containing monooxygenase 3-like: PMID 19429605
- Ghd7: PMID 20974950, 19506305, 15976269, 18454147, 19015668
- AT3G15670: PMID 20567981, 20490919, 18315698
- PGI1: PMID 12684538, 17384160
- Wx1: PMID 12684538, 15232694, 17579813, 12947109, 20829346
- ABI5: PMID 17604002, 18315698
- ATXDH1: PMID 12684538
- AT4G17100: PMID 12684538
- RAR1 (PBS2): PMID 18723578, 18257679, 18156216
- SUT1: PMID 17384160
- AT1G55550: PMID 19429605
- CSN5A: PMID 18755073
- PROLM 24: PMID 19473328, 16798940
- IMPA-2: PMID 12684538
- APRL4: PMID 12684538
- Rac: PMID 18723578, 15220467
- AT2G25220: PMID 12684538
- PAT1: PMID 12684538
- STA1 (EMB2770): PMID 17406793, 17579813, 20713616
- Sci2: PMID 19266169
- AT2G39300: PMID 12684538
- PIP5K9: PMID 12684538
- BZO2H4 (BZIP25): PMID 12684538
- AT3G15670: PMID 20567981, 20460361, 17426956, 20632034, 18315698
- DPK4: PMID 12684538
- CRP (CCT): PMID 12684538
- Luc7-like 2: PMID 12684538
- Jasmonate-induced protein: PMID 19429605
- EM6 (GEA6): PMID 19737364, 8193305, 18315698
- SBEIIa: PMID 17579813, 20305271, 19593540, 20713616
- AT4G03500: PMID 19429605
- FBA2: PMID 12684538
- CRU1 (CRA1): PMID 20889913, 16798940, 12684538, 19473328
- RCA: PMID 12684538
- PPDK: PMID 12684538
- PSAD-1: PMID 12684538
- AT2G17550 (TRM26): PMID 12684538
- PBZ1: PMID 19266169
- AT1G47640: PMID 12684538
- AT3G29130: PMID 12684538
- MADS 5: PMID 12684538
- GLN1;1 (GSR 1): PMID 12684538
- MPK5: PMID 12684538
- GCPE (HDS): PMID 12684538
- SCL8: PMID 12684538
- CYP76C2: PMID 19429605
- TRAB1: PMID 12684538, 18315698
- YSL15: PMID 17559517
- IREG2: PMID 19429605
- LOC_Os03g55130: PMID 12684538
- BMY2: PMID 19321714
- PSAK: PMID 12684538
- SSI1 (SS1): PMID 20713616
- EXPB2: PMID 12684538
- AT3G05500: PMID 12684538
- Bam 8: PMID 19321714
- PLC2: PMID 16152656
- SUT5: PMID 17384160
- At-A/N-InvE (INV-E): PMID 17384160
- AT5G05010: PMID 12684538
- SSII-2: PMID 15232694, 19593540
- Terpene cyclases: PMID 19429605
- MCM2: PMID 18755073
- RAB18: PMID 20567981, 16667159
- TCH2: PMID 12684538
- ATGSNOR1 (HOT5): PMID 17559517
- AT3G01490: PMID 12684538
- ELF9: PMID 12684538
- AT5G53390 (FOP1): PMID 12684538
- SSP5: PMID 19807881
- FKF1: PMID 19429605
- AT1G77060: PMID 20889913
- JA cmtr: PMID 19429605
- ISA2 (DBE1): PMID 19593540, 16953433
- BMY9 (BAM2): PMID 17384160, 19321714
- PROLM28: PMID 12684538
- PUM8: PMID 19429605
- ZIP10: PMID 19737364, 18025467
- ATOPT3: PMID 12684538
- AT5G49710: PMID 12684538
- AT4G32260 (PDE334): PMID 12684538
- CRU1 (CRA1): PMID 20889913, 16798940, 19473328, 12684538
- MLA10: PMID 19429605
- RPK-TMK1 precursor: PMID 12684538
- PI: PMID 12684538
- AT1G67890: PMID 12684538
- DIP1: PMID 12684538
- EBP89: PMID 16786297, 12947109
- SUT4: PMID 17384160
- CYCB1;2 (CYC1BAT): PMID 19921249
- AT4G24060: PMID 12684538
- UNE10: PMID 12684538
- APL1: PMID 19593540, 17406793, 17579813
- CTR1-like: PMID 19429605
- DREB1B: PMID 18308732
- RUBQ1: PMID 12684538, 20889913
- ALDH11A3: PMID 12684538
- AT1G27461: PMID 20220098
- AT1G76660: PMID 12684538
- SS2: PMID 19593540, 15232694
- AT2G42130: PMID 12684538
- PSBO2: PMID 12684538
- LOC_Os04g53350: PMID 12684538
- CRINKLY4: PMID 12684538
- RAG-1: PMID 16798940
- CR4: PMID 19473328
- SSA1: PMID 16798940, 19473328
- APG2: PMID 12684538
- DPE1: PMID 16275672
- LOC_Os02g53890: PMID 12684538
References:
- Cooper B et al. (2003) A network of rice genes associated with stress response and seed development. Proc Natl Acad Sci U S A. PMID 12684538
- Mamatha Hanumappa, Justin Preece, Justin Elser, Denise Nemeth, Gina Bono, Kenny Wu and Pankaj Jaiswal (2013) WikiPathways for plants: a community pathway curation portal and a case study in rice and arabidopsis seed development networks. Rice 2013, 6:14 doi:10.1186/1939-8433-6-14 (http://www.thericejournal.com/content/6/1/14/). PMID 24280312
- She KC et al. (2010) A novel factor FLOURY ENDOSPERM2 is involved in regulation of rice grain size and starch quality. Plant Cell. PMID 20889913
- Mao C et al. (2006) OsEIL1, a rice homolog of the Arabidopsis EIN3 regulates the ethylene response as a positive component. Plant Mol Biol. PMID 16786297
- Thao NP et al. (2007) RAR1 and HSP90 form a complex with Rac/Rop GTPase and function in innate-immune responses in rice. Plant Cell. PMID 18156216
- Cho JH et al. (2008) Identification and characterization of a rice MCM2 homologue required for DNA replication. BMB Rep. PMID 18755073
- Wang E et al. (2010) Duplication and independent selection of cell-wall invertase genes GIF1 and OsCIN1 during rice evolution and domestication. BMC Evol Biol. PMID 20416079
- Cao Y et al. (2006) Molecular characterization of four rice genes encoding ethylene-responsive transcriptional factors and their expressions in response to biotic and abiotic stress. J Plant Physiol. PMID 16436304
- Ji H et al. (2010) Inactivation of the CTD phosphatase-like gene OsCPL1 enhances the development of the abscission layer and seed shattering in rice. Plant J. PMID 19807881
- Kobayashi T et al. (2007) The transcription factor IDEF1 regulates the response to and tolerance of iron deficiency in plants. Proc Natl Acad Sci U S A. PMID 18025467
- Chen S et al. (2008) Badh2, encoding betaine aldehyde dehydrogenase, inhibits the biosynthesis of 2-acetyl-1-pyrroline, a major component in rice fragrance. Plant Cell. PMID 18599581
- Nakashima A et al. (2008) RACK1 functions in rice innate immunity by interacting with the Rac1 immune complex. Plant Cell. PMID 18723578
- Wong HL et al. (2004) Down-regulation of metallothionein, a reactive oxygen scavenger, by the small GTPase OsRac1 in rice. Plant Physiol. PMID 15220467
- Kasai K et al. (2005) Identification of three shikimate kinase genes in rice: characterization of their differential expression during panicle development and of the enzymatic activities of the encoded proteins. Planta. PMID 15891897
- Zhang ZL et al. (2004) A rice WRKY gene encodes a transcriptional repressor of the gibberellin signaling pathway in aleurone cells. Plant Physiol. PMID 15047897
- Takano-Kai N et al. (2009) Evolutionary history of GS3, a gene conferring grain length in rice. Genetics. PMID 19506305
- Xiao B et al. (2007) Over-expression of a LEA gene in rice improves drought resistance under the field conditions. Theor Appl Genet. PMID 17426956
- Kawakatsu T et al. (2010) Differences in transcriptional regulatory mechanisms functioning for free lysine content and seed storage protein accumulation in rice grain. Plant Cell Physiol. PMID 21037241
- Yan HB et al. (2009) Comparison of the starch synthesis genes between maize and rice: copies, chromosome location and expression divergence. Theor Appl Genet. PMID 19593540
- Utsumi Y et al. (2006) Structural and enzymatic characterization of the isoamylase1 homo-oligomer and the isoamylase1-isoamylase2 hetero-oligomer from rice endosperm. Planta. PMID 16953433
- Arora R et al. (2007) MADS-box gene family in rice: genome-wide identification, organization and expression profiling during reproductive development and stress. BMC Genomics. PMID 17640358
- Ryoo N et al. (2007) Knockout of a starch synthase gene OsSSIIIa/Flo5 causes white-core floury endosperm in rice (Oryza sativa L.). Plant Cell Rep. PMID 17297616
- Jeong JS et al. (2010) Root-specific expression of OsNAC10 improves drought tolerance and grain yield in rice under field drought conditions. Plant Physiol. PMID 20335401
- Yamakawa H et al. (2007) Comprehensive expression profiling of rice grain filling-related genes under high temperature using DNA microarray. Plant Physiol. PMID 17384160
- Kawasaki T et al. (1999) RNA maturation of the rice SPK gene may involve trans-splicing. Plant J. PMID 10417713
- Takasaki H et al. (2010) The abiotic stress-responsive NAC-type transcription factor OsNAC5 regulates stress-inducible genes and stress tolerance in rice. Mol Genet Genomics. PMID 20632034
- Sugimoto K et al. (2010) Molecular cloning of Sdr4, a regulator involved in seed dormancy and domestication of rice. Proc Natl Acad Sci U S A. PMID 20220098
- Jain M et al. (2009) Transcript profiling reveals diverse roles of auxin-responsive genes during reproductive development and abiotic stress in rice. FEBS J. PMID 19490115
- Cho JI et al. (2005) Molecular cloning and expression analysis of the cell-wall invertase gene family in rice (Oryza sativa L.). Plant Cell Rep. PMID 15759120
- Yi N et al. (2011) Analysis of the Wsi18, a stress-inducible promoter that is active in the whole grain of transgenic rice. Transgenic Res. PMID 20490919
- Guo J et al. (2010) The expression of Orysa;CycB1;1 is essential for endosperm formation and causes embryo enlargement in rice. Planta. PMID 19921249
- Kawano Y et al. (2010) Activation of a Rac GTPase by the NLR family disease resistance protein Pit plays a critical role in rice innate immunity. Cell Host Microbe. PMID 20478538
- Wang E et al. (2008) Control of rice grain-filling and yield by a gene with a potential signature of domestication. Nat Genet. PMID 18820698
- Bi YM et al. (2009) Increased nitrogen-use efficiency in transgenic rice plants over-expressing a nitrogen-responsive early nodulin gene identified from rice expression profiling. Plant Cell Environ. PMID 19682292
- Wang YQ et al. (2008) Cell-wall invertases from rice are differentially expressed in Caryopsis during the grain filling stage. J Integr Plant Biol. PMID 18713381
- Chae HS et al. (2000) Hormonal cross-talk between auxin and ethylene differentially regulates the expression of two members of the 1-aminocyclopropane-1-carboxylate oxidase gene family in rice (Oryza sativa L.). Plant Cell Physiol. PMID 10805599
- Asano T et al. (2002) Rice SPK, a calmodulin-like domain protein kinase, is required for storage product accumulation during seed development: phosphorylation of sucrose synthase is a possible factor. Plant Cell. PMID 11910009
- Weng J et al. (2008) Isolation and initial characterization of GW5, a major QTL associated with rice grain width and weight. Cell Res. PMID 19015668
- Kang SG et al. (2007) Characterization of a lipoate-protein ligase A gene of rice (Oryza sativa L.). Gene. PMID 17376611
- Ogo Y et al. (2008) A novel NAC transcription factor, IDEF2, that recognizes the iron deficiency-responsive element 2 regulates the genes involved in iron homeostasis in plants. J Biol Chem. PMID 18308732
- Shin JH et al. (2009) Rice aldehyde dehydrogenase7 is needed for seed maturation and viability. Plant Physiol. PMID 19052152
- Nakamura Y et al. (2010) Characterization of the reactions of starch branching enzymes from rice endosperm. Plant Cell Physiol. PMID 20305271
- Niu X et al. (2008) RNAi-directed downregulation of OsBADH2 results in aroma (2-acetyl-1-pyrroline) production in rice (Oryza sativa L.). BMC Plant Biol. PMID 18840300
- Umemura K et al. (2009) Contribution of salicylic acid glucosyltransferase, OsSGT1, to chemically induced disease resistance in rice plants. Plant J. PMID 18826428
- Fu FF et al. (2010) Coexpression analysis identifies Rice Starch Regulator1, a rice AP2/EREBP family transcription factor, as a novel rice starch biosynthesis regulator. Plant Physiol. PMID 20713616
- Kawakatsu T et al. (2009) Compensation and interaction between RISBZ1 and RPBF during grain filling in rice. Plant J. PMID 19473328
- Xue W et al. (2008) Natural variation in Ghd7 is an important regulator of heading date and yield potential in rice. Nat Genet. PMID 18454147
- Nakashima K et al. (2007) Functional analysis of a NAC-type transcription factor OsNAC6 involved in abiotic and biotic stress-responsive gene expression in rice. Plant J. PMID 17587305
- Wang Y et al. (2008) OsRAR1 and OsSGT1 physically interact and function in rice basal disease resistance. Mol Plant Microbe Interact. PMID 18257679
- Rzewuski G et al. (2007) OsMTN encodes a 5'-methylthioadenosine nucleosidase that is up-regulated during submergence-induced ethylene synthesis in rice (Oryza sativa L.). J Exp Bot. PMID 17339651
- Sun SJ et al. (2010) Functional analysis of a novel Cys2/His2-type zinc finger protein involved in salt tolerance in rice. J Exp Bot. PMID 20460361
- Ogo Y et al. (2007) The rice bHLH protein OsIRO2 is an essential regulator of the genes involved in Fe uptake under Fe-deficient conditions. Plant J. PMID 17559517
- Lee SK et al. (2007) Identification of the ADP-glucose pyrophosphorylase isoforms essential for starch synthesis in the leaf and seed endosperm of rice (Oryza sativa L.). Plant Mol Biol. PMID 17406793
- Komatsu S et al. (2005) Proteomic analysis of rice embryo: an approach for investigating Galpha protein-regulated proteins. Proteomics. PMID 16152656
- Hattori T et al. (1994) Sequence and functional analyses of the rice gene homologous to the maize Vp1. Plant Mol Biol. PMID 8193305
- Zou M et al. (2007) Characterization of alternative splicing products of bZIP transcription factors OsABI5. Biochem Biophys Res Commun. PMID 17604002
- Hahn M et al. (1989) Effects of cold-treatment on protein synthesis and mRNA levels in rice leaves. Plant Physiol. PMID 16667159
- Shimada H et al. (2004) A rice antisense SPK transformant that lacks the accumulation of seed storage substances shows no correlation between sucrose concentration in phloem sap and demand for carbon sources in the sink organs. Plant Cell Physiol. PMID 15356337
- Schultz TF et al. (1998) 14-3-3 proteins are part of an abscisic acid-VIVIPAROUS1 (VP1) response complex in the Em promoter and interact with VP1 and EmBP1. Plant Cell. PMID 9596641
- Yamamoto MP et al. (2006) Synergism between RPBF Dof and RISBZ1 bZIP activators in the regulation of rice seed expression genes. Plant Physiol. PMID 16798940
- Fabian T et al. (2000) The cell cycle genes cycA1;1 and cdc2Os-3 are coordinately regulated by gibberellin in planta. Planta. PMID 10987556
- Hirose T et al. (2004) A comprehensive expression analysis of the starch synthase gene family in rice (Oryza sativa L.). Planta. PMID 15232694
- Mao H et al. (2010) Linking differential domain functions of the GS3 protein to natural variation of grain size in rice. Proc Natl Acad Sci U S A. PMID 20974950
- Yamamoto T et al. (2004) Characterization of Rad6 from a higher plant, rice (Oryza sativa L.) and its interaction with Sgt1, a subunit of the SCF ubiquitin ligase complex. Biochem Biophys Res Commun. PMID 14733924
- Oh SJ et al. (2009) Overexpression of the transcription factor AP37 in rice improves grain yield under drought conditions. Plant Physiol. PMID 19429605
- Song Y et al. (2009) Characterization of OsIAA1 gene, a member of rice Aux/IAA family involved in auxin and brassinosteroid hormone responses and plant morphogenesis. Plant Mol Biol. PMID 19266169
- Xie Z et al. (2006) Interactions of two abscisic-acid induced WRKY genes in repressing gibberellin signaling in aleurone cells. Plant J. PMID 16623886
- Zhu Y et al. (2003) An interaction between a MYC protein and an EREBP protein is involved in transcriptional regulation of the rice Wx gene. J Biol Chem. PMID 12947109
- Ohdan T et al. (2005) Expression profiling of genes involved in starch synthesis in sink and source organs of rice. J Exp Bot. PMID 16275672
- Kobayashi T et al. (2009) The rice transcription factor IDEF1 is essential for the early response to iron deficiency, and induces vegetative expression of late embryogenesis abundant genes. Plant J. PMID 19737364
- Ashikari M et al. (2005) Cytokinin oxidase regulates rice grain production. Science. PMID 15976269
- Yamamoto T et al. (2003) Interaction between proliferating cell nuclear antigen and JUN-activation-domain-binding protein 1 in the meristem of rice, Oryza sativa L. Planta. PMID 12783325
- Zeng D et al. (2007) Du1, encoding a novel Prp1 protein, regulates starch biosynthesis through affecting the splicing of Wxb pre-mRNAs in rice (Oryza sativa L.). Plant Mol Biol. PMID 17579813
- Li X et al. (2006) Genome-wide analysis of basic/helix-loop-helix transcription factor family in rice and Arabidopsis. Plant Physiol. PMID 16896230
- Yi N et al. (2010) Functional analysis of six drought-inducible promoters in transgenic rice plants throughout all stages of plant growth. Planta. PMID 20567981
- Radchuk VV et al. (2009) Spatiotemporal profiling of starch biosynthesis and degradation in the developing barley grain. Plant Physiol. PMID 19321714
- Yu G et al. (2011) Molecular evolution of the endosperm starch synthesis pathway genes in rice (Oryza sativa L.) and its wild ancestor, O. rufipogon L. Mol Biol Evol. PMID 20829346
- Nantel A et al. (1996) Characterization of three rice basic/leucine zipper factors, including two inhibitors of EmBP-1 DNA binding activity. J Biol Chem. PMID 8940135
- Shobbar ZS et al. (2008) Abscisic acid regulates gene expression in cortical fiber cells and silica cells of rice shoots. New Phytol. PMID 18315698
- Mizutani M et al. (2010) The syncytium-specific expression of the Orysa;KRP3 CDK inhibitor: implication of its involvement in the cell cycle control in the rice (Oryza sativa L.) syncytial endosperm. J Exp Bot. PMID 19933315
- Yamamoto T et al. (2005) Interaction between proliferating cell nuclear antigen (PCNA) and a DnaJ induced by DNA damage. J Plant Res. PMID 15806324